Organism: Pyrococcus furiosus (strain ATCC 43587 / DSM 3638 / JCM 8422 / Vc1)

Sub-pathway: glycine from L-serine
Step 1 of 1: Serine hydroxymethyltransferase, gene glyA (PF1778), UniProt Q8U039, EC 2.1.2.-
  Cofactors: pyridoxal 5'-phosphate
  Location: Cytoplasm
  Function: Catalyzes the reversible interconversion of serine and glycine with a modified folate serving as the one-carbon carrier. Also exhibits a pteridine-independent aldolase activity toward beta-hydroxyamino acids, producing glycine and aldehydes, via a retro-aldol mechanism.
  Evidence for the pathway: by sequence model

Pathway: glycine biosynthesis (amino-acid biosynthesis) in Pyrococcus furiosus (strain ATCC 43587 / DSM 3638 / JCM 8422 / Vc1).
